Organism: Mycosarcoma maydis (Corn smut fungus) (Ustilago maydis)

Member: Nitrate reductase [NADPH], gene NAR1, UniProt Q05531, EC 1.7.1.3
  nitrite + NADP(+) + H2O = nitrate + NADPH + H(+) [RHEA:19061]
  Cofactors: FAD, heme, Mo-molybdopterin
  Function: Nitrate reductase is a key enzyme involved in the first step of nitrate assimilation in plants, fungi and bacteria.

Pathway: nitrate reduction (assimilation) (nitrogen metabolism) in Mycosarcoma maydis (Corn smut fungus) (Ustilago maydis).
